Protein: Marcksl1 (MARCKS-like 1)
Species: Mus musculus
Database: PhosphoSitePlus regulatory sites
Protein type: Cell cycle regulation
UniProt: P28667

Modified sites with a known effect (5):
- S93 phosphorylation: PKKKKKFsFKKPFKL | domain MARCKS | function: intracellular localization | process: cytoskeletal reorganization | PMID 21602810
- S104 phosphorylation: PFKLSGLsFKRNRKE | domain MARCKS | function: intracellular localization | process: cytoskeletal reorganization | PMID 21602810
- S120 phosphorylation: GGDSSASsPTEEEQE | domain MARCKS | function: protein conformation | process: cytoskeletal reorganization; cell motility, inhibited | note: Increases actin stability and regulation of dendritic filopodium generation in neurons | PMID 22751924
- T148 phosphorylation: QEGKAAAtPESQEPQ | domain MARCKS | function: protein conformation | process: cytoskeletal reorganization; cell motility, inhibited | note: Increases actin stability and regulation of dendritic filopodium generation in neurons | PMID 22751924
- T183 phosphorylation: PQAAEPStPSGPESG | domain MARCKS | function: protein conformation | process: cytoskeletal reorganization; cell motility, inhibited | note: Increases actin stability and regulation of dendritic filopodium generation in neurons | PMID 22751924
